Organism: Trypanosoma brucei brucei (strain 927/4 GUTat10.1)

Member: Fatty acid elongase 1, gene ELO1, UniProt Q57UP8, EC 2.3.1.-
  an acyl-CoA + malonyl-CoA + H(+) => a 3-oxoacyl-CoA + CO2 + CoA [RHEA:50252] PMID:16923389
  Location: Endoplasmic reticulum membrane; Multi-pass membrane protein
  Function: Involved in the synthesis of fatty acids (PubMed:16923389). Elongates C4 fatty acids to C10 (PubMed:16923389).
  Evidence for the pathway: experimental (PMID:16923389)
Member: Fatty acid elongase 2, gene ELO2, UniProt Q57UP7, EC 2.3.1.-
  an acyl-CoA + malonyl-CoA + H(+) => a 3-oxoacyl-CoA + CO2 + CoA [RHEA:50252] PMID:16923389
  Location: Endoplasmic reticulum membrane; Multi-pass membrane protein
  Evidence for the pathway: experimental (PMID:16923389)
Member: Fatty acid elongase 3, gene ELO3, UniProt Q57UP6, EC 2.3.1.-
  an acyl-CoA + malonyl-CoA + H(+) => a 3-oxoacyl-CoA + CO2 + CoA [RHEA:50252] PMID:16923389
  Location: Endoplasmic reticulum membrane; Multi-pass membrane protein
  Evidence for the pathway: experimental (PMID:16923389)
Member: Fatty acid elongase 4, gene ELO4, UniProt Q57X51, EC 2.3.1.-
  (5Z,8Z,11Z,14Z)-eicosatetraenoyl-CoA + malonyl-CoA + H(+) => (7Z,10Z,13Z,16Z)-3-oxodocosatetraenoyl-CoA + CO2 + CoA [RHEA:36475] PMID:16923389
  Location: Endoplasmic reticulum membrane; Multi-pass membrane protein
  Function: Involved in the synthesis of fatty acids (PubMed:16923389). Elongates arachidonate and other C20 polyunsaturated fatty acids (PUFAs) with a preference for n-6 PUFAs (PubMed:16923389, PubMed:17222186). Not involved in fatty acid synthesis up to C18 (PubMed:16923389).
  Evidence for the pathway: experimental (PMID:16923389)
Member: Putative enoyl-CoA reductase, gene ENCR, UniProt Q57ZC7, EC 1.3.1.-
  Location: Microsome membrane; Multi-pass membrane protein
  Function: Involved in the synthesis of fatty acids.
  Evidence for the pathway: experimental (PMID:16923389)

Pathway: fatty acid biosynthesis (lipid metabolism) in Trypanosoma brucei brucei (strain 927/4 GUTat10.1).
